Pathway figure: Remote Ischemic Preconditioning for Kidney Protection
Paper: Remote Ischemic Preconditioning for Kidney Protection: GSK3β-Centric Insights Into the Mechanism of Action. Zhangsuo Liu, et al. Am J Kidney Dis. ;66(5):846-856. PMC4623948, F1
Text mining of the figure suggests these Homo sapiens genes: AKT1, AKT2, AKT3, JAK1, JAK2, JAK3, TYK2, STAT3, GSK3B, GABPA, NFE2L2, NFKB1, RELA, RELB, REL, NFKB2

Caption: The protective signals of limb IPC may be transmitted to remote target organs like the kidney via different communication mechanisms, including humoral mediators, neurogenic pathways, and systemic regulation of immune-competent cells. These mediating pathways function on the kidney and activate the reperfusion injury salvage kinase (RISK) pathway (involving PI3K/Akt signaling) and the survivor activating factor enhancement (SAFE) pathway (involving JAK/STAT3 signaling), both of which have been shown to converge on GSK3β. GSK3β is situated at the nexus of a number of pivotal signaling cascades and controls NFκB phosphorylation, Nrf2 nuclear exclusion and degradation, as well as the opening of the mitochondria permeability transition (MPT) pore. Inhibition of GSK3β in the kidney following limb IPC desensitizes MPT, reduces proinflammatory NFκB activation, and stabilizes Nrf2 in the nucleus in kidney cells, resulting in pro-survival/anti-apoptotic, anti-inflammatory/immunomodulatory and antioxidant effects, which contribute to limb IPC–conferred kidney protection against various injuries elicited by contrast media or other insults. GSK3β, glycogen synthase kinase 3β; JAK, Janus kinase; PI3K, phosphoinositide 3-kinase; RISK, reperfusion injury salvage kinase; SAFE, survivor activating factor enhancement; STAT3, signal transducer and activator of transcription 3.
